An enzyme

Reaction:
  feruloyl-CoA + quinate = CoA + 4-O-feruloylquinate

Reactions in KEGG:
  Caffeoyl-CoA + Quinate <=> CoA + Chlorogenate (R01945)
  Feruloyl-CoA + Quinate <=> CoA + 5-O-Feruloylquinic acid (R02195)

Substrates:
  feruloyl-CoA; quinate

Products:
  CoA; 4-O-feruloylquinate

Pathways:
  Phenylpropanoid biosynthesis (map00940)
  Stilbenoid, diarylheptanoid and gingerol biosynthesis (map00945)

Name of this enzyme: quinate O-hydroxycinnamoyltransferase
EC 2.3.1.99
Class: Transferases > Acyltransferases > Transferring groups other than aminoacyl groups
Systematic name: feruloyl-CoA:quinate 4-O-(hydroxycinnamoyl)transferase
Also called: hydroxycinnamoyl coenzyme A-quinate transferase; feruloyl-CoA:quinate O-(hydroxycinnamoyl)transferase

Comment:
  Caffeoyl-CoA and 4-coumaroyl-CoA can also act as donors, but more slowly. Involved in the biosynthesis of chlorogenic acid in sweet potato and, with EC 2.3.1.98 chlorogenate---glucarate O-hydroxycinnamoyltransferase, in the formation of 2-O-caffeoylglucarate in tomato.

History:
  EC 2.3.1.99 created 1989, modified 1990

References:
  Strack D et al. Enzymic Synthesis of Caffeoylglucaric Acid from Chlorogenic Acid and Glucaric Acid by a Protein Preparation from Tomato Cotyledons. Plant Physiol 83:475-478 (1987) PMID:16665274
  Strack D et al. Enzymatic synthesis of hydroxycinnamic acid esters of sugar acids and hydroaromatic acids by protein preparations from rye (Secale cereale) primary leaves. J Plant Physiol 131:61-73 (1987)
  Villegas RJ and Kojima M. Purification and characterization of hydroxycinnamoyl D-glucose. Quinate hydroxycinnamoyl transferase in the root of sweet potato, Ipomoea batatas Lam. J Biol Chem 261:8729-33 (1986) PMID:3722170
